# FapD (fapD, PA1953)

Organism: Pseudomonas aeruginosa PAO1
Location: Unknown
General function: proteolysis, single-species biofilm formation, amyloid fibril formation
Specific function: peptidase activity, ATP binding